# Gdpd2, glycerophosphodiester phosphodiesterase domain containing 2 (Mus musculus)

Lipid-related gene in the LIPID MAPS Proteome Database (LMP003230). Gene ID 71584. UniProt Q9ESM6.

Synonyms: 9130017L10Rik; Gde3; Obdpf
Alternate names: glycerophosphoinositol inositolphosphodiesterase GDPD2; glycerophosphodiester phosphodiesterase 3; osteoblast differentiation promoting factor; glycerophosphodiester phosphodiesterase domain-containing protein 2
Map Location: X X C2
EC Number: 3.1.4.43
Biophysicochemical Properties: Kinetic parameters: KM=97.2 mM for glycerophosphoinositol {ECO:0000269 PubMed:19596859}; Vmax=1.9 nmol/min/mg enzyme {ECO:0000269 PubMed:19596859};
Catalytic Activity: 1-(sn-glycero-3-phospho)-1D-myo-inositol + H(2)O = glycerol + 1D-myo-inositol 1-phosphate.
Cofactor: Name=Ca(2+); Xref=ChEBI:CHEBI:29108;
Function: Has glycerophosphoinositol inositolphosphodiesterase activity and specifically hydrolyzes glycerophosphoinositol, with no activity for other substrates such as glycerophosphoinositol 4- phosphate, glycerophosphocholine, glycerophosphoethanolamine, and glycerophosphoserine. Accelerates the program of osteoblast differentiation and growth. May play a role in remodeling of the actin cytoskeleton. {ECO:0000269 PubMed:12933806, ECO:0000269 PubMed:19596859}.
Similarity: Belongs to the glycerophosphoryl diester phosphodiesterase family. {ECO:0000305}.
Similarity: Contains 1 GP-PDE domain. {ECO:0000305}.
Subcellular Location: Cell membrane {ECO:0000269 PubMed:12933806}; Multi-pass membrane protein {ECO:0000269 PubMed:12933806}. Cytoplasm {ECO:0000269 PubMed:12933806}. Cytoplasm, cytoskeleton {ECO:0000269 PubMed:12933806}. Note=Colocalizes with the actin cytoskeleton.
Tissue Specificity: Detected in spleen, femur and calvaria. {ECO:0000269 PubMed:12933806, ECO:0000269 PubMed:15276213}.
GO function: glycerophosphodiester phosphodiesterase activity (IEA); glycerophosphoinositol inositolphosphodiesterase activity (IEA); metal ion binding (IEA)
GO process: glycerol metabolic process (IEA); lipid metabolic process (IEA)
GO component: cytoplasm (IEA); cytoskeleton (IEA); integral component of membrane (IEA); plasma membrane (IEA)
Domains: Glycerophosphoryl diester phosphodiesterase; PLC-like phosphodiesterase, TIM beta/alpha-barrel domain